Ortholog: C3a anaphylatoxin chemotactic receptor
KEGG ortholog K04009
Symbol: C3AR1

Pathways:
- Neuroactive ligand-receptor interaction (map04080)
- Complement and coagulation cascades (map04610)
- Alcoholic liver disease (map04936)
- Staphylococcus aureus infection (map05150)
- Coronavirus disease - COVID-19 (map05171)

Functional classification:
- KEGG Orthology (KO) > Brite Hierarchies > Protein families: signaling and cellular processes > G protein-coupled receptors
- G protein-coupled receptors > Rhodopsin family > Peptide > Anaphylatoxin

Genes in model organisms:
- Homo sapiens (human): C3AR1
- Mus musculus (house mouse): C3ar1
- Rattus norvegicus (rat): C3ar1

Cross-references:
- GO: 0004876

References:
- Kwan WH et al. Signaling through C5a receptor and C3a receptor diminishes function of murine natural regulatory T cells. J Exp Med 210:257-68 (2013) doi:10.1084/jem.20121525
- Ames RS et al. Molecular cloning and characterization of the human anaphylatoxin C3a receptor. J Biol Chem 271:20231-4 (1996) PMID:8702752
